A lipid-related gene of Macaca mulatta (LIPID MAPS Proteome Database).

Name of this entry: LMP014358, MAM domain containing glycosylphosphatidylinositol anchor 2 (Macaca mulatta).